OptFlux repository model iTZ479: Pentose and Glucuronate Interconversions
Organism: Thermotoga maritima MSB8
1 reaction and 1 gene.

- D-Galacturonate ⇌ D-Tagaturonate in the cytoplasm. glucuronate isomerase (D-galacturonate) (EC 5.3.1.12), encoded by TM_0064.